# 1-deoxy-D-xylulose 5-phosphate reductoisomerase (dxr, b0173, UniProt P45568); also called DXP reductoisomerase, 1-deoxyxylulose-5-phosphate reductoisomerase, 2-C-methyl-D-erythritol 4-phosphate synthase

Organism: Escherichia coli K-12 MG1655
EC: 1.1.1.267
General function: Involved in 1-deoxy-D-xylulose-5-phosphate reductoisomerase activity
Specific function: Catalyzes the NADP-dependent rearrangement and reduction of 1-deoxy-D-xylulose-5-phosphate (DXP) to 2-C-methyl-D-erythritol 4-phosphate (MEP)

## Reactions
NADPH + Hydrogen ion + 1-Deoxy-D-xylulose 5-phosphate => NADP + 2-C-methyl-D-erythritol 4-phosphate

## Pathways
Secondary metabolites: isoprenoid biosynthesis (nonmevalonate pathway) (PW000975); Secondary metabolites: methylerythritol phosphate and polyisoprenoid biosynthesis (PW000958)

## Metabolites
1-Deoxy-D-xylulose 5-phosphate; 2-C-Methyl-D-erythritol-4-phosphate; Hydrogen ion; NADP; NADPH

## Gene Ontology
Function: 1-deoxy-D-xylulose-5-phosphate reductoisomerase activity; binding; catalytic activity; cation binding; ion binding; metal ion binding; oxidoreductase activity; oxidoreductase activity, acting on CH-OH group of donors; oxidoreductase activity, acting on the CH-OH group of donors, NAD or NADP as acceptor
Process: cellular lipid metabolic process; isoprenoid biosynthetic process; isoprenoid metabolic process; lipid metabolic process; metabolic process; oxidation reduction; primary metabolic process

## References
PMID 9278503, PMID 7567469, PMID 8202364, PMID 16738553, PMID 10787409, PMID 15567415, PMID 10631325, PMID 11741911, PMID 12621040, PMID 9707569, PMID 15339150, PMID 11872159, PMID 1447125